# GW9578
Type: synthetic organic

Targets:
1. Peroxisome proliferator-activated receptor-α [PPARA] (agonist; pEC50 7.3; human; PMID 10389847, 10508427, 11354382)
2. Peroxisome proliferator-activated receptor-β/δ [PPARD] (agonist, full agonist, selective; pEC50 5.9; human; PMID 11354382)
3. Peroxisome proliferator-activated receptor-γ [PPARG] (agonist, full agonist, non-selective; pEC50 6.0; human; PMID 11354382)